# idnR regulon

Organism: Escherichia coli K-12 MG1655
Source: CoryneRegNet 7

Activated targets (5):
Operon starting at b4267
  - idnO (b4266), 5-keto-D-gluconate 5-reductase: experimental (RegulonDB)
  - idnT (b4265), L-idonate/5-ketogluconate/gluconate transporter: experimental (RegulonDB)
  - idnR (b4264), DNA-binding transcriptional dual regulator IdnR: experimental (RegulonDB)
  - idnD (b4267), L-idonate 5-dehydrogenase: site ATGTTACGCATAACGT, experimental (RegulonDB)
- idnK (b4268), D-gluconate kinase, thermosensitive: site ACGTTATGCGTAACAT, experimental (RegulonDB)

Repressed targets (1):
Operon starting at b3438
  - gntK (b3437), D-gluconate kinase, thermostable: site ATGTTACGGGTAACTG and CTGTTATCGGTAACAT, experimental (RegulonDB)

Regulator gene: b4264, DNA-binding transcriptional dual regulator IdnR
